TNPO3: innate immunity interactions
Curated in InnateDB. Organism: Homo sapiens.

MIR155 interacts with TNPO3 (transcriptional regulation; MIR155 rna, TNPO3 rna). enzymatic study, epithelial cell, embryonic kidney cell line, PMID 23028330